Curated chemical-gene interactions, Comparative Toxicogenomics Database (part 6 of 14)
Organism: Mus musculus

- [the compound co-treated with Dexamethasone co-treated with INS protein] results in increased expression of NOCT mRNA (PMID 24848799)
- [the compound co-treated with Dexamethasone co-treated with INS protein] results in increased expression of NR1H3 mRNA (PMID 24848799)
- [the compound co-treated with Dexamethasone co-treated with INS protein] results in increased expression of PACC1 mRNA (PMID 24848799)
- [the compound co-treated with Dexamethasone co-treated with INS protein] results in increased expression of PARM1 mRNA (PMID 24848799)
- [the compound co-treated with Dexamethasone co-treated with INS protein] results in increased expression of PCK1 mRNA (PMID 24848799)
- [the compound co-treated with Dexamethasone co-treated with INS protein] results in increased expression of PCYOX1 mRNA (PMID 24848799)
- [the compound co-treated with Dexamethasone co-treated with INS protein] results in increased expression of PLIN2 mRNA (PMID 24848799)
- [the compound co-treated with Dexamethasone co-treated with INS protein] results in increased expression of POR mRNA (PMID 24848799)
- [the compound co-treated with Dexamethasone co-treated with INS protein] results in increased expression of PPARG mRNA (PMID 30721698)
- [the compound co-treated with Dexamethasone co-treated with INS protein] results in increased expression of PPARG protein (PMID 30721698)
- [the compound co-treated with Dexamethasone co-treated with INS protein] results in increased expression of PPP2R5A mRNA (PMID 24848799)
- [the compound co-treated with Dexamethasone co-treated with INS protein] results in increased expression of PRXL2A mRNA (PMID 24848799)
- [the compound co-treated with Dexamethasone co-treated with INS protein] results in increased expression of RBPMS mRNA (PMID 24848799)
- [the compound co-treated with Dexamethasone co-treated with INS protein] results in increased expression of REEP6 mRNA (PMID 24848799)
- [the compound co-treated with Dexamethasone co-treated with INS protein] results in increased expression of RETSAT mRNA (PMID 24848799)
- [the compound co-treated with Dexamethasone co-treated with INS protein] results in increased expression of RXRG mRNA (PMID 24848799)
- [the compound co-treated with Dexamethasone co-treated with INS protein] results in increased expression of SCD1 mRNA (PMID 30721698)
- [the compound co-treated with Dexamethasone co-treated with INS protein] results in increased expression of SCD1 protein (PMID 30721698)
- [the compound co-treated with Dexamethasone co-treated with INS protein] results in increased expression of SLC1A5 mRNA (PMID 24848799)
- [the compound co-treated with Dexamethasone co-treated with INS protein] results in increased expression of SLC25A20 mRNA (PMID 24848799)
- [the compound co-treated with Dexamethasone co-treated with INS protein] results in increased expression of SLC25A33 mRNA (PMID 24848799)
- [the compound co-treated with Dexamethasone co-treated with INS protein] results in increased expression of SREBF1 mRNA (PMID 30721698)
- [the compound co-treated with Dexamethasone co-treated with INS protein] results in increased expression of SREBF1 protein (PMID 30721698)
- [the compound co-treated with Dexamethasone co-treated with INS protein] results in increased expression of TFRC mRNA (PMID 24848799)
- [the compound co-treated with Dexamethasone co-treated with INS protein] results in increased phosphorylation of MAPK1 protein (PMID 30721698)
- [the compound co-treated with Dexamethasone co-treated with INS protein] results in increased phosphorylation of MAPK3 protein (PMID 30721698)
- [the compound co-treated with Dexamethasone co-treated with INS protein] results in increased phosphorylation of MAPK8 protein (PMID 30721698)
- [the compound co-treated with Dexamethasone co-treated with INS protein] results in increased phosphorylation of MAPK9 protein (PMID 30721698)
- 2,2',4,4',5-brominated diphenyl ether promotes the reaction [[Dexamethasone co-treated with the compound co-treated with INS protein] results in increased expression of PPARG mRNA] (PMID 30903904)
- 2-chloro-5-nitrobenzanilide inhibits the reaction [[bisphenol A co-treated with the compound co-treated with INS protein] results in increased expression of LPL mRNA] (PMID 27273607)
- 2-chloro-5-nitrobenzanilide inhibits the reaction [[bisphenol A co-treated with the compound co-treated with INS protein] results in increased expression of LPL protein] (PMID 27273607)
- 2-chloro-5-nitrobenzanilide inhibits the reaction [[bisphenol S co-treated with the compound co-treated with INS protein] results in increased expression of LPL mRNA] (PMID 27273607)
- 2-chloro-5-nitrobenzanilide inhibits the reaction [[bisphenol S co-treated with the compound co-treated with INS protein] results in increased expression of LPL protein] (PMID 27273607)
- 2-chloro-5-nitrobenzanilide inhibits the reaction [[Rosiglitazone co-treated with the compound co-treated with INS protein] results in increased expression of LPL mRNA] (PMID 27273607)
- 2-chloro-5-nitrobenzanilide inhibits the reaction [[Rosiglitazone co-treated with the compound co-treated with INS protein] results in increased expression of LPL protein] (PMID 27273607)
- 3,3',4,5'-tetrahydroxystilbene inhibits the reaction [[Dexamethasone co-treated with the compound co-treated with INS protein] results in increased expression of PPARG mRNA] (PMID 22298784)
- 3,3',4,5'-tetrahydroxystilbene inhibits the reaction [[Dexamethasone co-treated with the compound co-treated with INS protein] results in increased expression of PPARG protein] (PMID 22298784)
- 3,3',4,5'-tetrahydroxystilbene inhibits the reaction [[Dexamethasone co-treated with the compound co-treated with INS protein] results in increased phosphorylation of INSR protein] (PMID 22298784)
- 3,3',4,5'-tetrahydroxystilbene inhibits the reaction [[Dexamethasone co-treated with the compound co-treated with INS protein] results in increased phosphorylation of IRS1 protein] (PMID 22298784)
- 3,3',4,5'-tetrahydroxystilbene results in decreased susceptibility to [Dexamethasone co-treated with the compound co-treated with INS protein] (PMID 22298784)
- [bisphenol A co-treated with the compound co-treated with Dexamethasone co-treated with INS protein] results in increased expression of LPL mRNA (PMID 30665118)
- [bisphenol A co-treated with the compound co-treated with Dexamethasone co-treated with INS protein] results in increased expression of MAPK1 mRNA (PMID 30665118)
- [bisphenol A co-treated with the compound co-treated with Dexamethasone co-treated with INS protein] results in increased expression of MAPK3 mRNA (PMID 30665118)
- [bisphenol A co-treated with the compound co-treated with Dexamethasone co-treated with INS protein] results in increased expression of SLC2A4 mRNA (PMID 30665118)
- [bisphenol A co-treated with the compound co-treated with Dexamethasone co-treated with INS protein] results in increased expression of SREBF1 mRNA (PMID 30665118)
- [bisphenol A co-treated with the compound co-treated with Dexamethasone co-treated with INS protein] results in increased expression of UCP2 mRNA (PMID 30665118)
- [bisphenol A co-treated with the compound co-treated with Dexamethasone co-treated with INS protein] results in increased phosphorylation of MAPK1 protein (PMID 30665118)
- [bisphenol A co-treated with the compound co-treated with Dexamethasone co-treated with INS protein] results in increased phosphorylation of MAPK3 protein (PMID 30665118)
- [bisphenol A co-treated with the compound co-treated with INS protein] results in increased expression of LPL mRNA (PMID 27273607)
- [bisphenol A co-treated with the compound co-treated with INS protein] results in increased expression of LPL protein (PMID 27273607)
- [bisphenol A co-treated with the compound co-treated with INS protein] results in increased expression of PLIN1 mRNA (PMID 27273607)
- [bisphenol A co-treated with the compound co-treated with INS protein] results in increased expression of PPARG mRNA (PMID 27273607)
- bisphenol A inhibits the reaction [[INS protein co-treated with Dexamethasone co-treated with the compound] results in increased abundance of Triglycerides] (PMID 22197818)
- bisphenol A inhibits the reaction [[INS protein co-treated with Dexamethasone co-treated with the compound] results in increased expression of LPL mRNA] (PMID 22197818)
- bisphenol A inhibits the reaction [[INS protein co-treated with Dexamethasone co-treated with the compound] results in increased expression of PPARG mRNA alternative form] (PMID 22197818)
- bisphenol A promotes the reaction [[INS protein co-treated with the compound co-treated with Dexamethasone] results in increased activity of PPARG protein] (PMID 26944108)
- [bisphenol S co-treated with the compound co-treated with INS protein] results in increased expression of LPL mRNA (PMID 27273607)
- [bisphenol S co-treated with the compound co-treated with INS protein] results in increased expression of LPL protein (PMID 27273607)
- [bisphenol S co-treated with the compound co-treated with INS protein] results in increased expression of PLIN1 mRNA (PMID 27273607)
- [bisphenol S co-treated with the compound co-treated with INS protein] results in increased expression of PPARG mRNA (PMID 27273607)
- boric acid inhibits the reaction [[Dexamethasone co-treated with the compound co-treated with INS protein] results in increased expression of KLF5 mRNA] (PMID 28285642)
- boric acid inhibits the reaction [[Dexamethasone co-treated with the compound co-treated with INS protein] results in increased expression of LEP mRNA] (PMID 28285642)
- boric acid inhibits the reaction [[Dexamethasone co-treated with the compound co-treated with INS protein] results in increased expression of LIPE mRNA] (PMID 28285642)
- boric acid inhibits the reaction [[Dexamethasone co-treated with the compound co-treated with INS protein] results in increased expression of PPARG mRNA] (PMID 28285642)
- boric acid inhibits the reaction [[Dexamethasone co-treated with the compound co-treated with INS protein] results in increased expression of PPARG protein] (PMID 28285642)
- boric acid inhibits the reaction [[Dexamethasone co-treated with the compound co-treated with INS protein] results in increased expression of SLC2A4 mRNA] (PMID 28285642)
- boric acid inhibits the reaction [[Dexamethasone co-treated with the compound co-treated with INS protein] results in increased expression of SLC2A4 protein] (PMID 28285642)
- boric acid inhibits the reaction [[Dexamethasone co-treated with the compound co-treated with INS protein] results in increased expression of SREBF1 mRNA] (PMID 28285642)
- boric acid inhibits the reaction [[Dexamethasone co-treated with the compound co-treated with INS protein] results in increased expression of TNFRSF1A protein] (PMID 28285642)
- boric acid inhibits the reaction [[Dexamethasone co-treated with the compound co-treated with INS protein] results in increased phosphorylation of MAPK1 protein] (PMID 28285642)
- boric acid inhibits the reaction [[Dexamethasone co-treated with the compound co-treated with INS protein] results in increased phosphorylation of MAPK3 protein] (PMID 28285642)
- butylbenzyl phthalate promotes the reaction [[INS protein co-treated with Dexamethasone co-treated with the compound] results in increased abundance of Triglycerides] (PMID 28595985)
- butylbenzyl phthalate promotes the reaction [[INS protein co-treated with Dexamethasone co-treated with the compound] results in increased expression of PPARG mRNA] (PMID 28595985)
- butylbenzyl phthalate promotes the reaction [[INS protein co-treated with Dexamethasone co-treated with the compound] results in increased expression of TNF mRNA] (PMID 28595985)
- cannabidiolic acid promotes the reaction [[INS protein co-treated with Dexamethasone co-treated with the compound] results in increased expression of PPARG mRNA] (PMID 30611848)
- cannabigerolic acid promotes the reaction [[INS protein co-treated with Dexamethasone co-treated with the compound] results in increased expression of PPARG mRNA] (PMID 30611848)
- cannabigerol promotes the reaction [[INS protein co-treated with Dexamethasone co-treated with the compound] results in increased expression of PPARG mRNA] (PMID 30611848)
- Curcumin inhibits the reaction [butylbenzyl phthalate promotes the reaction [[INS protein co-treated with Dexamethasone co-treated with the compound] results in increased abundance of Triglycerides]] (PMID 28595985)
- Curcumin inhibits the reaction [butylbenzyl phthalate promotes the reaction [[INS protein co-treated with Dexamethasone co-treated with the compound] results in increased expression of PPARG mRNA]] (PMID 28595985)
- Curcumin inhibits the reaction [butylbenzyl phthalate promotes the reaction [[INS protein co-treated with Dexamethasone co-treated with the compound] results in increased expression of TNF mRNA]] (PMID 28595985)
- Curcumin inhibits the reaction [[INS protein co-treated with Dexamethasone co-treated with the compound] results in increased abundance of Triglycerides] (PMID 28595985)
- Curcumin inhibits the reaction [[INS protein co-treated with Dexamethasone co-treated with the compound] results in increased expression of PPARG mRNA] (PMID 28595985)
- Curcumin inhibits the reaction [[INS protein co-treated with Dexamethasone co-treated with the compound] results in increased expression of TNF mRNA] (PMID 28595985)
- Dactinomycin inhibits the reaction [[[Dexamethasone co-treated with INS protein co-treated with the compound] co-treated with Alitretinoin] results in increased expression of SLC27A1 mRNA] (PMID 10777552)
- Decitabine inhibits the reaction [[Dexamethasone co-treated with the compound co-treated with INS protein] results in decreased expression of ST6GAL1 mRNA] (PMID 28031460)
- [Dexamethasone co-treated with the compound co-treated with INS protein co-treated with Indomethacin co-treated with Rosiglitazone co-treated with Triiodothyronine] results in increased expression of KCNMA1 mRNA (PMID 27605626)
- [Dexamethasone co-treated with the compound co-treated with INS protein co-treated with Indomethacin co-treated with Rosiglitazone co-treated with Triiodothyronine] results in increased expression of KCNMA1 protein (PMID 27605626)
- [Dexamethasone co-treated with the compound co-treated with INS protein co-treated with Indomethacin co-treated with Rosiglitazone co-treated with Triiodothyronine] results in increased expression of SLC2A4 mRNA (PMID 27605626)
- [Dexamethasone co-treated with the compound co-treated with INS protein co-treated with Indomethacin co-treated with Rosiglitazone co-treated with Triiodothyronine] results in increased expression of SLC2A4 protein (PMID 27605626)
- [Dexamethasone co-treated with the compound co-treated with INS protein co-treated with nuciferine] results in increased expression of SLC2A4 protein (PMID 26164185)
- [Dexamethasone co-treated with the compound co-treated with INS protein co-treated with pronuciferine] results in increased expression of SLC2A4 protein (PMID 26164185)
- [Dexamethasone co-treated with the compound co-treated with INS protein co-treated with Rosiglitazone] results in increased expression of SLC2A4 protein (PMID 26164185)
- [Dexamethasone co-treated with the compound co-treated with INS protein] results in decreased expression of ST6GAL1 mRNA (PMID 28031460)
- [Dexamethasone co-treated with the compound co-treated with INS protein] results in decreased phosphorylation of PRKAA1 protein (PMID 26164185)
- [Dexamethasone co-treated with the compound co-treated with INS protein] results in decreased phosphorylation of PRKAA2 protein (PMID 26164185)
- [Dexamethasone co-treated with the compound co-treated with INS protein] results in increased expression of KLF5 mRNA (PMID 28285642)
- [Dexamethasone co-treated with the compound co-treated with INS protein] results in increased expression of LEP mRNA (PMID 28285642)
- [Dexamethasone co-treated with the compound co-treated with INS protein] results in increased expression of LIPE mRNA (PMID 28285642)
- [Dexamethasone co-treated with the compound co-treated with INS protein] results in increased expression of LPL mRNA (PMID 27273607)
- [Dexamethasone co-treated with the compound co-treated with INS protein] results in increased expression of LPL protein (PMID 27273607)
- [Dexamethasone co-treated with the compound co-treated with INS protein] results in increased expression of PPARG mRNA (PMID 22298784, 28031460, 28285642)
- [Dexamethasone co-treated with the compound co-treated with INS protein] results in increased expression of PPARG protein (PMID 22298784, 28285642)
- [Dexamethasone co-treated with the compound co-treated with INS protein] results in increased expression of SLC2A4 mRNA (PMID 28285642)
- [Dexamethasone co-treated with the compound co-treated with INS protein] results in increased expression of SLC2A4 protein (PMID 28285642)
- [Dexamethasone co-treated with the compound co-treated with INS protein] results in increased expression of SREBF1 mRNA (PMID 28285642)
- [Dexamethasone co-treated with the compound co-treated with INS protein] results in increased expression of TNFRSF1A protein (PMID 28285642)
- [Dexamethasone co-treated with the compound co-treated with INS protein] results in increased methylation of ST6GAL1 promoter (PMID 28031460)
- [Dexamethasone co-treated with the compound co-treated with INS protein] results in increased phosphorylation of INSR protein (PMID 22298784)
- [Dexamethasone co-treated with the compound co-treated with INS protein] results in increased phosphorylation of IRS1 protein (PMID 22298784)
- [Dexamethasone co-treated with the compound co-treated with INS protein] results in increased phosphorylation of MAPK1 protein (PMID 28285642)
- [Dexamethasone co-treated with the compound co-treated with INS protein] results in increased phosphorylation of MAPK3 protein (PMID 28285642)
- [[Dexamethasone co-treated with INS protein co-treated with the compound] co-treated with Alitretinoin] results in increased expression of SLC27A1 mRNA (PMID 10777552)
- [[Dexamethasone co-treated with INS protein co-treated with the compound] co-treated with Alitretinoin] results in increased uptake of Oleic Acid (PMID 10777552)
- [[Dexamethasone co-treated with INS protein co-treated with the compound] co-treated with Bexarotene] results in increased expression of SLC27A1 mRNA (PMID 10777552)
- [[Dexamethasone co-treated with INS protein co-treated with the compound] co-treated with LG 100268] results in increased expression of SLC27A1 mRNA (PMID 10777552)
- [[Dexamethasone co-treated with INS protein co-treated with the compound] co-treated with LG 100754] results in increased expression of SLC27A1 mRNA (PMID 10777552)
- [Dexamethasone co-treated with INS protein co-treated with the compound] results in increased expression of PPARG protein (PMID 17290005)
- [Dexamethasone co-treated with INS protein co-treated with the compound] results in increased susceptibility to Alitretinoin (PMID 10777552)
- [Dexamethasone co-treated with INS protein co-treated with the compound] results in increased susceptibility to Bexarotene (PMID 10777552)
- [Dexamethasone co-treated with INS protein co-treated with the compound] results in increased susceptibility to LG 100268 (PMID 10777552)
- [Dexamethasone co-treated with INS protein co-treated with the compound] results in increased susceptibility to LG 100754 (PMID 10777552)
- Diethylhexyl Phthalate promotes the reaction [[INS protein co-treated with Dexamethasone co-treated with the compound] results in increased abundance of Triglycerides] (PMID 22197818)
- Diethylhexyl Phthalate promotes the reaction [[INS protein co-treated with Dexamethasone co-treated with the compound] results in increased expression of LPL mRNA] (PMID 22197818)
- Diethylhexyl Phthalate promotes the reaction [[INS protein co-treated with Dexamethasone co-treated with the compound] results in increased expression of PPARG mRNA alternative form] (PMID 22197818)
- Diethylstilbestrol inhibits the reaction [[INS protein co-treated with the compound co-treated with Dexamethasone] results in increased activity of PPARG protein] (PMID 26944108)
- Ethanol inhibits the reaction [[INS protein co-treated with the compound co-treated with Dexamethasone] results in increased expression of PPARG mRNA] (PMID 32171850)
- hispidulin inhibits the reaction [[the compound co-treated with Dexamethasone co-treated with INS protein co-treated with Indomethacin] results in increased expression of PPARG mRNA] (PMID 30055130)
- hispidulin inhibits the reaction [[the compound co-treated with Dexamethasone co-treated with INS protein co-treated with Indomethacin] results in increased expression of PPARG protein] (PMID 30055130)
- [INS protein co-treated with the compound co-treated with Dexamethasone] affects the susceptibility to Ethanol (PMID 32171850)
- [[INS protein co-treated with the compound co-treated with Dexamethasone] co-treated with bisphenol A] results in increased activity of PPARG protein (PMID 26944108)
- [INS protein co-treated with the compound co-treated with Dexamethasone] results in increased activity of PPARG protein (PMID 26944108)
- [INS protein co-treated with the compound co-treated with Dexamethasone] results in increased expression of PPARG mRNA (PMID 32171850)
- [INS protein co-treated with Dexamethasone co-treated with the compound co-treated with Rosiglitazone co-treated with Indomethacin] results in increased activity of NFE2L2 protein (PMID 33412187)
- [INS protein co-treated with Dexamethasone co-treated with the compound co-treated with Rosiglitazone co-treated with Indomethacin] results in increased expression of NQO1 mRNA (PMID 33412187)
- [INS protein co-treated with Dexamethasone co-treated with the compound co-treated with Rosiglitazone co-treated with Indomethacin] results in increased expression of PPARG mRNA (PMID 33412187)
- [INS protein co-treated with Dexamethasone co-treated with the compound co-treated with Rosiglitazone co-treated with Indomethacin] results in increased expression of PPARG mRNA alternative form (PMID 33412187)
- [INS protein co-treated with Dexamethasone co-treated with the compound co-treated with Rosiglitazone co-treated with Indomethacin] results in increased expression of PPARG protein (PMID 33412187)
- [INS protein co-treated with Dexamethasone co-treated with the compound] results in decreased expression of MIR130A mRNA (PMID 28242765)
- [INS protein co-treated with Dexamethasone co-treated with the compound] results in decreased expression of MIR130B mRNA (PMID 28242765)
- [INS protein co-treated with Dexamethasone co-treated with the compound] results in decreased expression of WNT10B mRNA (PMID 28242765)
- [INS protein co-treated with Dexamethasone co-treated with the compound] results in decreased expression of WNT1 mRNA (PMID 28242765)
- [INS protein co-treated with Dexamethasone co-treated with the compound] results in decreased expression of WNT3A mRNA (PMID 28242765)
- [INS protein co-treated with Dexamethasone co-treated with the compound] results in increased abundance of Triglycerides (PMID 22197818, 28595985)
- [INS protein co-treated with Dexamethasone co-treated with the compound] results in increased expression of KL mRNA (PMID 31009676)
- [INS protein co-treated with Dexamethasone co-treated with the compound] results in increased expression of KL protein (PMID 31009676)
- [INS protein co-treated with Dexamethasone co-treated with the compound] results in increased expression of PPARG mRNA (PMID 28595985, 30611848, 31009676)
- [INS protein co-treated with Dexamethasone co-treated with the compound] results in increased expression of PPARG protein (PMID 28242765)
- [INS protein co-treated with Dexamethasone co-treated with the compound] results in increased expression of SLC2A1 mRNA (PMID 31009676)
- [INS protein co-treated with Dexamethasone co-treated with the compound] results in increased expression of SLC2A4 mRNA (PMID 31009676)
- [INS protein co-treated with Dexamethasone co-treated with the compound] results in increased expression of SREBF1 mRNA (PMID 31009676)
- [INS protein co-treated with Dexamethasone co-treated with the compound] results in increased expression of TNF mRNA (PMID 28595985)
- licarin A affects the susceptibility to [INS protein co-treated with the compound co-treated with Dexamethasone] (PMID 29288687)
- [licarin A affects the susceptibility to [INS protein co-treated with the compound co-treated with Dexamethasone]] which results in decreased expression of LEP mRNA (PMID 29288687)
- [licarin A affects the susceptibility to [INS protein co-treated with the compound co-treated with Dexamethasone]] which results in decreased expression of PSAT1 mRNA (PMID 29288687)
- [licarin A affects the susceptibility to [INS protein co-treated with the compound co-treated with Dexamethasone]] which results in decreased expression of SERPINA3K mRNA (PMID 29288687)
- [licarin A affects the susceptibility to [INS protein co-treated with the compound co-treated with Dexamethasone]] which results in decreased expression of SLC7A10 mRNA (PMID 29288687)
- [licarin A affects the susceptibility to [INS protein co-treated with the compound co-treated with Dexamethasone]] which results in decreased expression of TCF21 mRNA (PMID 29288687)
- [licarin A affects the susceptibility to [INS protein co-treated with the compound co-treated with Dexamethasone]] which results in increased expression of LIPE mRNA (PMID 29288687)
- [licarin A affects the susceptibility to [INS protein co-treated with the compound co-treated with Dexamethasone]] which results in increased expression of LIPE protein (PMID 29288687)
- [licarin A affects the susceptibility to [INS protein co-treated with the compound co-treated with Dexamethasone]] which results in increased expression of LIPE protein modified form (PMID 29288687)
- [licarin A affects the susceptibility to [INS protein co-treated with the compound co-treated with Dexamethasone]] which results in increased expression of NRF1 mRNA (PMID 29288687)
- [licarin A affects the susceptibility to [INS protein co-treated with the compound co-treated with Dexamethasone]] which results in increased expression of OPA1 mRNA (PMID 29288687)
- [licarin A affects the susceptibility to [INS protein co-treated with the compound co-treated with Dexamethasone]] which results in increased expression of PLIN1 mRNA (PMID 29288687)
- [licarin A affects the susceptibility to [INS protein co-treated with the compound co-treated with Dexamethasone]] which results in increased expression of PLIN1 protein (PMID 29288687)
- [licarin A affects the susceptibility to [INS protein co-treated with the compound co-treated with Dexamethasone]] which results in increased expression of PLIN2 mRNA (PMID 29288687)
- [licarin A affects the susceptibility to [INS protein co-treated with the compound co-treated with Dexamethasone]] which results in increased expression of PLIN4 mRNA (PMID 29288687)
- [licarin A affects the susceptibility to [INS protein co-treated with the compound co-treated with Dexamethasone]] which results in increased expression of PNPLA2 mRNA (PMID 29288687)
- [licarin A affects the susceptibility to [INS protein co-treated with the compound co-treated with Dexamethasone]] which results in increased expression of PNPLA2 protein (PMID 29288687)
- [licarin A affects the susceptibility to [INS protein co-treated with the compound co-treated with Dexamethasone]] which results in increased expression of PPARGC1A mRNA (PMID 29288687)
- [licarin A affects the susceptibility to [INS protein co-treated with the compound co-treated with Dexamethasone]] which results in increased expression of PPARGC1A protein (PMID 29288687)
- [licarin A affects the susceptibility to [INS protein co-treated with the compound co-treated with Dexamethasone]] which results in increased expression of PPARG mRNA (PMID 29288687)
- [licarin A affects the susceptibility to [INS protein co-treated with the compound co-treated with Dexamethasone]] which results in increased expression of PPARG protein (PMID 29288687)
- [licarin A affects the susceptibility to [INS protein co-treated with the compound co-treated with Dexamethasone]] which results in increased expression of PRDM16 mRNA (PMID 29288687)
- [licarin A affects the susceptibility to [INS protein co-treated with the compound co-treated with Dexamethasone]] which results in increased expression of PRDM16 protein (PMID 29288687)
- [licarin A affects the susceptibility to [INS protein co-treated with the compound co-treated with Dexamethasone]] which results in increased expression of SIRT1 protein (PMID 29288687)

Compound: 1-Methyl-3-isobutylxanthine (MeSH D015056)
